Candidate Homo sapiens genes, from OCR of the figure and alias matching: CLN3, CDC20, CDC6

Caption: Reconstruction of a KEGG pathway. In this figure we present the KEGG pathway (A) and the reconstructed analogue of our ENFRN-based method. A grey shaded rectangle represents genes that compose a complex. The edges inside these circles are considered as correct edges since genes inside the same circle will co-express with some delay. In blue colour we have correct determined interactions, in dotted blue we have interactions that are true via an intermediate gene and false interactions are indicated in red colour. 71.4% of the interactions extracted were in absolute accordance with biological knowledge, and this percentage rose to 85.7% when considering the interactions that were correct via an intermediate gene.
Paper: Gene regulatory networks modelling using a dynamic evolutionary hybrid. Ioannis A Maraziotis, et al. BMC Bioinformatics. 2010;11:140-140. PMC2848237, F2
Pathway figure: Reconstruction of a KEGG pathway
